Organism: Staphylococcus aureus (strain COL)

Sub-pathway: IMP from hypoxanthine
Step 1 of 1: Hypoxanthine-guanine phosphoribosyltransferase, gene hpt (SACOL0554), UniProt Q5HIG5, EC 2.4.2.8
  hypoxanthine + 5-phospho-alpha-D-ribose 1-diphosphate => IMP + diphosphate [RHEA:17973]
  guanine + 5-phospho-alpha-D-ribose 1-diphosphate => GMP + diphosphate [RHEA:25424]
  Cofactors: Mg(2+)
  Location: Cytoplasm
  Function: Purine salvage pathway enzyme that catalyzes the transfer of the ribosyl-5-phosphate group from 5-phospho-alpha-D-ribose 1-diphosphate (PRPP) to the N9 position of the 6-oxopurines hypoxanthine and guanine to form the corresponding ribonucleotides IMP (inosine 5'-monophosphate) and GMP (guanosine 5'-monophosphate), with the release of PPi.
  Evidence for the pathway: by similarity

Pathway: IMP biosynthesis via salvage pathway (purine metabolism) in Staphylococcus aureus (strain COL).
